E3 ubiquitin ligase: RNF139 (ring finger protein 139)
Species: Homo sapiens
Database: UbiBrowser, known E3 ligase substrates
Description: E3 family: RING

Substrates (2):
- INSIG1 (insulin induced gene 1): PMID 20068067
- RNF139 (ring finger protein 139): PMID 12032852
